EC 1.1.1.168: 2-dehydropantolactone reductase (Re-specific)

Reaction catalysed:
- (R)-pantolactone + NADP(+) = 2-dehydropantolactone + NADPH + H(+)
Other names: 2-dehydropantolactone reductase (A-specific); 2-dehydropantoyl-lactone reductase (A-specific); 2-ketopantoyl lactone reductase; ketopantoyl lactone reductase
Comments:
- The enzyme from Saccharomyces cerevisiae differs from that from Escherichia coli (EC 1.1.1.214), which is specific for the Si-face of NADP, and in receptor requirements from EC 1.1.99.26.
Class: Oxidoreductases (EC 1.-.-.-) > Acting on the CH-OH group of donors (EC 1.1.-.-) > With NAD(+) or NADP(+) as acceptor (EC 1.1.1.-)
Rhea reactions: (R)-pantolactone + NADP(+) = 2-dehydropantolactone + NADPH + H(+) (RHEA:18981)
